Kinase or kinase group: CSF1R (colony stimulating factor 1 receptor)
Organism: Homo sapiens
Source: Phospho.ELM

Substrates and sites (1):
- CSF1R (colony stimulating factor 1 receptor): Y561 KIIESYEGNSYTFIDPTQLPY; Y809 LARDIMNDSNYIVKGNARLPV; PMID 15297464
